Chrna2 (MGI:MGI:87886)
GO-CAM causal activity model. Organism: Mus musculus.

Other statements:
- Chrna2 (located in cell periphery) [PMID 21884692]